Category: Cholesterol biosynthesis
Organism: Homo sapiens
Source: UniProt keyword, keyword

Members (21):
CYB5R3, CYP51A1, DHCR24, DHCR7, EBP, FDFT1, FDPS, HMGCR, HMGCS1, HMGCS2, IDI1, IDI2, LBR, MSMO1, MVD, MVK, NSDHL, PMVK, PRKAA1, PRKAA2, TM7SF2